Abcc1, Cryaa, Cryab mouse PMID:22442691
GO-CAM causal activity model. Organism: Mus musculus.

Activities in causal order:
1. activity of Cryaa [PMID 22442691]
   is causally upstream of or within step 2 (glutathione metabolic process) [PMID 22442691]

2. glutathione metabolic process
   occurs in: mitochondrion [PMID 22442691]

3. activity of Cryaa [PMID 22442691]
   is causally upstream of or within step 4 (glutathione biosynthetic process) [PMID 22442691]

4. glutathione biosynthetic process
   occurs in: mitochondrion [PMID 22442691]

5. activity of Cryab [PMID 22442691]
   is causally upstream of or within step 6 (glutathione metabolic process) [PMID 22442691]

6. glutathione metabolic process
   occurs in: retina [PMID 22442691]

7. activity of Cryaa [PMID 22442691]
   is causally upstream of or within step 8 (glutathione metabolic process) [PMID 22442691]

8. glutathione metabolic process
   occurs in: retina [PMID 22442691]

9. activity of Abcc1 [PMID 22442691]
   is causally upstream of or within step 10 (glutathione transmembrane transport) [PMID 22442691]

10. glutathione transmembrane transport
   occurs in: plasma membrane [PMID 22442691]

11. activity of Abcc1 [PMID 22442691]
   is causally upstream of or within step 12 (cell death) [PMID 22442691]

12. cell death
   occurs in: retinal pigment epithelial cell [PMID 22442691]

13. activity of Abcc1 [PMID 22442691]
   is causally upstream of or within step 14 (response to oxidative stress) [PMID 22442691]

14. response to oxidative stress
   occurs in: retinal pigment epithelial cell [PMID 22442691]

Gene products: Abcc1, Cryaa, Cryab